Protein lipoylation via endogenous pathway in Yersinia pseudotuberculosis serotype O:1b (strain IP 31758)

Class: Protein modification

Sub-pathway: protein N(6)-(lipoyl)lysine from octanoyl-[acyl-carrier-protein]
Step 1 of 2: Octanoyltransferase, gene lipB (YpsIP31758_2954), UniProt A7FKY8, EC 2.3.1.181
  octanoyl-[ACP] + L-lysyl-[protein] = N(6)-octanoyl-L-lysyl-[protein] + holo-[ACP] + H(+) [RHEA:17665]
  Location: Cytoplasm
  Evidence for the pathway: by sequence model
Step 2 of 2: Lipoyl synthase, gene lipA (YpsIP31758_2955), UniProt A7FKY9, EC 2.8.1.8
  [[Fe-S] cluster scaffold protein carrying a second [4Fe-4S](2+) cluster] + N(6)-octanoyl-L-lysyl-[protein] + 2 oxidized [2Fe-2S]-[ferredoxin] + 2 S-adenosyl-L-methionine + 4 H(+) = [[Fe-S] cluster scaffold protein] + N(6)-[(R)-dihydrolipoyl]-L-lysyl-[protein] + 4 Fe(3+) + 2 hydrogen sulfide + 2 5'-deoxyadenosine + 2 L-methionine + 2 reduced [2Fe-2S]-[ferredoxin] [RHEA:16585]
  Cofactors: [4Fe-4S] cluster
  Location: Cytoplasm
  Function: Catalyzes the radical-mediated insertion of two sulfur atoms into the C-6 and C-8 positions of the octanoyl moiety bound to the lipoyl domains of lipoate-dependent enzymes, thereby converting the octanoylated domains into lipoylated derivatives.
  Evidence for the pathway: by sequence model
